MNXR175496: glycoprotein phospholipase D

Reaction: D-Glucosaminylphosphatidylinositol + H2O = L-PHOSPHATIDATE + H(+) + 1D-myo-inositol 2-amino-2-deoxy-alpha-D-glucopyranoside
Mass and charge balanced.
EC numbers: 3.1.4.50 (glycosylphosphatidylinositol phospholipase D)

The same reaction in each source database:
- ModelSEED rxn19866 (glycoprotein phospholipase D; GLYCOPROTEIN-PHOSPHOLIPASE-D-RXN.c; GPI-PLD; glycoprotein-phosphatidylinositol phosphatidohydrolase; glycosylphosphatidylinositol phospholipase D; phosphatidylinositol phospholipase D; phosphatidylinositol-specific phospholipase D): H2O + D-Glucosaminylphosphatidylinositol = H+ + 1-O-(2-Amino-2-deoxy-alpha-D-glucopyranosyl)-1D-myo-inositol + L-PHOSPHATIDATE
